Organism: Rattus norvegicus

Receptors in cell-cell communication lists:
1. Ncam1 (Neural cell adhesion molecule 1): listed by ConnectomeDB2025; inferred from the human pair; PMID 12139915
2. Nfasc (Neurofascin): listed by ConnectomeDB2025; PMID 27017186, 31501903
3. Notch1 (Neurogenic locus notch homolog protein 1): listed by ConnectomeDB2025; inferred from the human pair; PMID 14567914
4. Notch2 (Neurogenic locus notch homolog protein 2): listed by ConnectomeDB2025; inferred from the human pair; PMID 14567914
5. Ptprb: listed by ConnectomeDB2025; inferred from the human pair; PMID 9049255
6. Ptprz1 (Receptor-type tyrosine-protein phosphatase zeta): listed by ConnectomeDB2025; inferred from the human pair; PMID 10103110, 20133774, 21969550

Ligand: Cntn1
Protein name: Contactin-1